A compound

## Properties
- Formula: C30H16O8
- Exact mass: 504.0845
- Mol weight: 504.44

## Classification
- Lipids > PK  Polyketides > PK13 Aromatic polyketides > PK1304 Anthracenes and phenanthrenes
- Phytochemical compounds > Polyketides > Anthraquinones > Anthrone type

The compound described above: Hypericin
KEGG compound C07606

## Comment
- Same as: D12433

## Cross-references
- CAS: 548-04-9
- PubChem: 9808
- ChEBI: 5835
- LIPIDMAPS: LMPK13040001
- KNApSAcK: C00002829
- J-GLOBAL: J6.443B
